Reaction: H(+) (MNXM1) [side 1] + ADP (MNXM40333) [side 1] + Butanesulfonate (MNXM730562) [side 1] + phosphate (MNXM9) [side 1] = ATP (MNXM3) [side 1] + Butanesulfonate (MNXM730562) [side 2] + H2O (WATER) [side 1]
Mass and charge balanced. Transport between compartments.

The same reaction in each source database:
- BiGG: ADP C10H12N5O10P2 [cytosol] + H+ [cytosol] + Phosphate [cytosol] + Butanesulfonate C4H9O3S [cytosol] = ATP C10H12N5O13P3 [cytosol] + H2O H2O [cytosol] + Butanesulfonate C4H9O3S [extracellular]

Names: Butanesulfonate transport via ABC system

Source identifiers: BiGG BUTSabc
MetaNetX MNXR153115
